Nitric Oxide
Gallus gallus, Comparative Toxicogenomics Database, MeSH D009569

Interactions in context:
- Nitric Oxide inhibits the reaction [Cadmium results in increased expression of CASP3 mRNA] (PMID 25490952)
- Nitric Oxide inhibits the reaction [Cadmium results in increased expression of CDKN1A mRNA] (PMID 25490952)
- Nitric Oxide inhibits the reaction [Cadmium results in decreased expression of FOXO1 mRNA] (PMID 25490952)
- Nitric Oxide inhibits the reaction [Cadmium results in increased expression of FOXO3 mRNA] (PMID 25490952)
- Nitric Oxide inhibits the reaction [Cadmium results in increased expression of TP53 mRNA] (PMID 25490952)

Effects on cell and tissue processes:
- Nitric Oxide inhibits the reaction [Cadmium results in decreased cGMP-mediated signaling], in Embryo, Nonmammalian, Hematopoietic Stem Cells (PMID 25490952)
- albicanol inhibits the reaction [[[Cadmium Chloride results in increased abundance of Cadmium] which results in increased detection of oxidative stress] which results in increased abundance of Nitric Oxide], in Liver, Cell Line, Tumor (PMID 33502412)
- [[Cadmium Chloride results in increased abundance of Cadmium] which results in increased detection of oxidative stress] which results in increased abundance of Nitric Oxide, in Liver, Cell Line, Tumor (PMID 33502412)
- Nitric Oxide inhibits the reaction [Cadmium results in decreased embryonic hemopoiesis], in Embryo, Nonmammalian (PMID 25490952)
- Nitric Oxide inhibits the reaction [Cadmium results in decreased hydrogen peroxide biosynthetic process], in Embryo, Nonmammalian, Hematopoietic Stem Cells (PMID 25490952)
- [bisphenol A affects nitric oxide metabolic process] which results in increased abundance of Nitric Oxide, in Myocardium (PMID 35461921)
- bisphenol A promotes the reaction [[Selenium deficiency affects nitric oxide metabolic process] which results in increased abundance of Nitric Oxide], in Myocardium (PMID 35461921)
- [[Cadmium Chloride results in increased abundance of Cadmium] which results in increased nitric oxide metabolic process] which results in increased abundance of Nitric Oxide, in Serum (PMID 36435000)
- [Selenium deficiency affects nitric oxide metabolic process] which results in increased abundance of Nitric Oxide, in Myocardium (PMID 35461921)
- Selenium deficiency promotes the reaction [[bisphenol A affects nitric oxide metabolic process] which results in increased abundance of Nitric Oxide], in Myocardium (PMID 35461921)
- Nitric Oxide inhibits the reaction [Cadmium results in increased positive regulation of apoptotic process], in Embryo, Nonmammalian, Hematopoietic Stem Cells (PMID 25490952)
- Nitric Oxide inhibits the reaction [Cadmium results in decreased vasculogenesis], in Embryo, Nonmammalian, Yolk Sac (PMID 25490952)
